Organism: Salmonella enteritidis PT4 (strain P125109)

Member: Fatty acid oxidation complex subunit alpha, gene fadB (SEN3777), UniProt B5QW85, EC 4.2.1.17, 5.1.2.3, 5.3.3.8, 1.1.1.35
  a (3S)-3-hydroxyacyl-CoA + NAD(+) = a 3-oxoacyl-CoA + NADH + H(+) [RHEA:22432]
  a (3S)-3-hydroxyacyl-CoA = a (2E)-enoyl-CoA + H2O [RHEA:16105]
  a 4-saturated-(3S)-3-hydroxyacyl-CoA = a (3E)-enoyl-CoA + H2O [RHEA:20724]
  (3S)-3-hydroxybutanoyl-CoA = (3R)-3-hydroxybutanoyl-CoA [RHEA:21760]
  a (3Z)-enoyl-CoA = a 4-saturated (2E)-enoyl-CoA [RHEA:45900]
  a (3E)-enoyl-CoA = a 4-saturated (2E)-enoyl-CoA [RHEA:45228]
  Evidence for the pathway: by sequence model
Member: 3-ketoacyl-CoA thiolase, gene fadI (SEN2371), UniProt B5R3S0, EC 2.3.1.16
  an acyl-CoA + acetyl-CoA = a 3-oxoacyl-CoA + CoA [RHEA:21564]
  Location: Cytoplasm
  Function: Catalyzes the final step of fatty acid oxidation in which acetyl-CoA is released and the CoA ester of a fatty acid two carbons shorter is formed.
  Evidence for the pathway: by sequence model
Member: Fatty acid oxidation complex subunit alpha, gene fadJ (SEN2370), UniProt B5R3R9, EC 4.2.1.17, 5.1.2.3, 1.1.1.35
  a (3S)-3-hydroxyacyl-CoA = a (2E)-enoyl-CoA + H2O [RHEA:16105]
  a 4-saturated-(3S)-3-hydroxyacyl-CoA = a (3E)-enoyl-CoA + H2O [RHEA:20724]
  a (3S)-3-hydroxyacyl-CoA + NAD(+) = a 3-oxoacyl-CoA + NADH + H(+) [RHEA:22432]
  (3S)-3-hydroxybutanoyl-CoA = (3R)-3-hydroxybutanoyl-CoA [RHEA:21760]
  Location: Cytoplasm
  Function: Catalyzes the formation of a hydroxyacyl-CoA by addition of water on enoyl-CoA. Also exhibits 3-hydroxyacyl-CoA epimerase and 3-hydroxyacyl-CoA dehydrogenase activities.
  Evidence for the pathway: by sequence model

Pathway: fatty acid beta-oxidation (lipid metabolism) in Salmonella enteritidis PT4 (strain P125109).
